One subsystem of Larocque2014 - Metabolic reconstruction of Clostridium difficile pathogenic strain 630 (iMLTC806cdf) (BioModels MODEL1409240004), a genome-scale metabolic model of Clostridioides difficile 630: 28 reactions.

1. acetyl-CoA:L-homoserine O-acetyltransferase, EC 2.3.1.31
   acetyl-CoA + L-homoserine → CoA + O-acetyl-L-homoserine  (cytosol)

2. O-acetyl-L-homoserine:methanethiol 3-amino-3-carboxypropyltransferase, EC 2.5.1.49
   methanethiol + O-acetyl-L-homoserine → acetate + L-methionine  (cytosol)

3. methionine adenosyltransferase, EC 2.5.1.6
   H2O + ATP + L-methionine → phosphate + diphosphate + S-adenosyl-L-methionine  (cytosol)

4. S-adenosyl-L-methionine carboxy-lyase, EC 4.1.1.50
   H+ + S-adenosyl-L-methionine → CO2 + S-adenosyl-L-methioninamine  (cytosol)

5. S-adenosylmethioninamine:putrescine 3-aminopropyltransferase, EC 2.5.1.16
   S-adenosyl-L-methioninamine + putrescine → H+ + S-methyl-5'-thioadenosine + spermidine  (cytosol)

6. S-adenosylmethioninamine:spermidine 3-aminopropyltransferase, EC 2.5.1.16
   S-adenosyl-L-methioninamine + spermidine ⇌ spermine + H+ + S-methyl-5'-thioadenosine  (cytosol)

7. methylthioadenosine methylthioribohydrolase, EC 3.2.2.16
   H2O + S-methyl-5'-thioadenosine → adenine + S-methyl-5-thio-D-ribose  (cytosol)

8. ATP:S-methyl-5-thio-D-ribose 1-phosphotransferase, EC 2.7.1.100
   ATP + S-methyl-5-thio-D-ribose → ADP + S-methyl-5-thio-alpha-D-ribose 1-phosphate  (cytosol)

9. S-methyl-5-thio-alpha-D-ribose 1-phosphate ketol-isomerase, EC 5.3.1.23
   S-methyl-5-thio-alpha-D-ribose 1-phosphate → 5-methylthioribulose-1-phosphate  (cytosol)

10. 2,3-diketo-5-methylthiopentenyl-1-phosphate enolase, EC 5.3.2.-
   5-methylthioribulose-1-phosphate → 1-methylthio-xylulose 5-phosphate  (cytosol)

11. 5-methylthioribulose-1-phosphate hydro-lyase, EC 4.2.1.109
   5-methylthioribulose-1-phosphate → H2O + 5-(methylthio)-2,3-dioxopentyl phosphate  (cytosol)

12. 5-(methylthio)-2,3-dioxopentyl-phosphate phosphohydrolase (isomerizing), EC 3.1.3.77
   H2O + 5-(methylthio)-2,3-dioxopentyl phosphate ⇌ phosphate + 1,2-dihydroxy-5-(methylthio)pent-1-en-3-one  (cytosol)

13. 5-(methylthio)-2,3-dioxopentyl phosphate keto-enol-isomerase
   5-(methylthio)-2,3-dioxopentyl phosphate → 2-hydroxy-3-keto-5-methylthio-1-phosphopentene  (cytosol)

14. 2-hydroxy-3-keto-5-methylthio-1-phosphopentene phosphohydrolase, EC 3.1.3.87
   H2O + 2-hydroxy-3-keto-5-methylthio-1-phosphopentene → phosphate + 1,2-dihydroxy-5-(methylthio)pent-1-en-3-one  (cytosol)

15. spermine N1-acetyltransferase, EC 2.3.1.57
   spermine + acetyl-CoA ⇌ N-acetylspermine + CoA  (cytosol)

16. spermidine N1-acetyltransferase, EC 2.3.1.57
   acetyl-CoA + spermidine ⇌ CoA + N-acetylspermidine  (cytosol)

17. L-homocysteine Methyltransferases, EC 2.1.1.10
   S-adenosyl-L-methionine + L-homocysteine ⇌ S-adenosyl-L-homocysteine + L-methionine  (cytosol)

18. adenosylhomocysteinase, EC 3.2.2.9
   H2O + S-adenosyl-L-homocysteine → adenosine + L-homocysteine  (cytosol)

19. methionine synthase, EC 2.1.1.13
   L-homocysteine + 5-methyl-tetrahydrofolate → tetrahydrofolate + L-methionine  (cytosol)

20. methionine racemase, EC 5.1.1.2
   L-methionine ⇌ D-methionine  (cytosol)

21. L-methionine methanothiol-lyase, EC 4.4.1.11
   H2O + L-methionine ⇌ ammonia + methanethiol + 2-oxobutanoate  (cytosol)

22. S-(5-deoxy-D-ribos-5-yl)-L-homocysteine homocysteine-lyase [(4S)-4,5-dihydroxypentan-2,3-dione-forming]indole-3-acetate, EC 4.4.1.21
   S-(5-deoxy-D-ribos-5-yl)-L-homocysteine ⇌ L-homocysteine + (4S)-4,5-dihydroxypentan-2,3-dione  (cytosol)

23. S-adenosyl-L-homocysteine homocysteinylribohydrolase, EC 3.2.2.9
   H2O + S-adenosyl-L-homocysteine → adenine + S-(5-deoxy-D-ribos-5-yl)-L-homocysteine  (cytosol)

24. cystathionine gamma-lyase, EC 4.4.1.1
   H2O + L-cysteine → pyruvate + ammonia + hydrogen sulfide  (cytosol)

25. L-cystyeine sulfurtransferase, EC 2.8.1.7
   H+ + unsulfurated + L-cysteine → sulfurated + L-alanine  (cytosol)

26. homoserine O-succinyltransferase, EC 2.3.1.46
   succinyl-CoA + L-homoserine → CoA + O-succinyl-L-homoserine  (cytosol)

27. cystathionine gamma-synthase, EC 2.5.1.48
   L-cysteine + O-succinyl-L-homoserine → succinate + L-cystathionine  (cytosol)

28. cystathionine beta-lyase, EC 4.4.1.8
   H2O + L-cystathionine → pyruvate + ammonia + L-homocysteine  (cytosol)

Subsystem: Cysteine and methionine metabolism